ethylmalonyl-CoA pathway (BRENDA pathway; reactions matched in BKMS-react)

- malyl-CoA lyase (EC 4.1.3.24): (S)-malyl-CoA = acetyl-CoA + glyoxylate
   note: natural substrates
   ids: KEGG R00473; MetaCyc MALYL-COA-LYASE-RXN; SABIO-RK 905; BRENDA BR3371,BS444081
- crotonyl-CoA carboxylase/reductase (EC 1.3.1.85): (2S)-ethylmalonyl-CoA + NADP+ = (E)-but-2-enoyl-CoA + CO2 + NADPH + H+
   note: crotonyl-CoA carboxylase/reductase; natural substrates
   ids: KEGG R09291; MetaCyc RXN-8957; BRENDA BR49400
- methylmalonyl-CoA epimerase (EC 5.1.99.1) [Homo sapiens MCEE; Mus musculus Mcee]: (2S)-ethylmalonyl-CoA = (2R)-ethylmalonyl-CoA
   note: natural substrates
   ids: MetaCyc RXN-16391; BRENDA BS399158
- malyl-CoA lyase (EC 4.1.3.24): (2R,3S)-2-methylmalyl-CoA = propanoyl-CoA + glyoxylate
   note: natural substrates
   ids: KEGG R00934; MetaCyc RXN-8961; SABIO-RK 1252; BRENDA BR50832
- 2-methylfumaryl-CoA hydratase (EC 4.2.1.148); 3-methylfumaryl-CoA hydratase (EC 4.2.1.153): (2R,3S)-2-methylmalyl-CoA = 2-methylfumaryl-CoA + H2O
   note: natural substrates
   ids: KEGG R05076; MetaCyc RXN-8960; BRENDA BR51001
- 2-methylfumaryl-CoA hydratase (EC 4.2.1.148); 3-methylfumaryl-CoA hydratase (EC 4.2.1.153): (S)-citramalyl-CoA = 3-methylfumaryl-CoA + H2O
   note: natural substrates
   ids: KEGG R09282; MetaCyc RXN-8965; BRENDA BR51057
- succinate-CoA ligase (ADP-forming) (EC 6.2.1.5) [Homo sapiens SUCLG1, SUCLA2; Mus musculus Suclg1, Sucla2; Saccharomyces cerevisiae S288C LSC1, LSC2; Escherichia coli K-12 sucC, sucD; Arabidopsis thaliana At5g08300, At5g23250, At2g20420; Bacillus subtilis subsp. subtilis str. 168 sucC, sucD]; malate-CoA ligase (EC 6.2.1.9) [Homo sapiens SUCLG1, SUCLA2; Mus musculus Suclg1, Sucla2]: ATP + malate + CoA = ADP + phosphate + malyl-CoA
   note: reversible; natural substrates
   ids: KEGG R01256; MetaCyc MALATE--COA-LIGASE-RXN; BRENDA BR92,BS428301
- (2S)-methylsuccinyl-CoA dehydrogenase (EC 1.3.8.12): (2S)-methylsuccinyl-CoA + electron-transfer flavoprotein = 2-methylfumaryl-CoA + reduced electron-transfer flavoprotein
   note: natural substrates, protein
   ids: KEGG R09293; BRENDA BR51215
- ethylmalonyl-CoA mutase (EC 5.4.99.63): (2R)-ethylmalonyl-CoA = (2S)-methylsuccinyl-CoA
   note: (2R)-ethylmalonyl-CoA mutase; natural substrates
   ids: KEGG R09292; MetaCyc RXN-8958; BRENDA BR49022
- 2-methylfumaryl-CoA isomerase (EC 5.4.1.3): 2-methylfumaryl-CoA = 3-methylfumaryl-CoA
   note: natural substrates
   ids: KEGG R09283; MetaCyc RXN-13230; BRENDA BR51008
Gene names in square brackets are Swiss-Prot proteins with that EC number.